MNXR153767: Efflux of 12-hydroxy tacrolimus into intestinal lumen by ABC transporter

Reaction: H(+) [side 1] + ADP [side 1] + 12-HT or M-VI, 12-hydroxy tacrolimus [side 2] + phosphate [side 1] = ATP [side 1] + 12-HT or M-VI, 12-hydroxy tacrolimus [side 1] + H2O [side 1]
Mass and charge balanced. Transport between compartments.
Compounds:
- H(+) (MNXM1; mnx:PROTON), H, charge 1, SMILES [H+]
- ADP (MNXM40333; chebi:456216), C10H12N5O10P2, charge -3, SMILES NC1=NC=NC2=C1N=CN2[C@@H]1O[C@H](COP(=O)([O-])OP(=O)([O-])[O-])[C@@H](O)[C@H]1O
- 12-HT or M-VI, 12-hydroxy tacrolimus (MNXM744401; biggM:12htacr), C44H69NO13, charge 0, SMILES C=CCC1/C=C(\C)CC(C)CC(OC)C(O)C(OC)C2OC(O)(C(=O)C2C)C(=O)N2CCCCC2C(=O)OC(C(C)=CC2CCC(O)C(OC)C2)C(C)C(O)CC1=O
- phosphate (MNXM9; chebi:43474), HO4P, charge -2, SMILES [H]OP(=O)([O-])[O-]
- ATP (MNXM3; chebi:30616), C10H12N5O13P3, charge -4, SMILES NC1=NC=NC2=C1N=CN2[C@@H]1O[C@H](COP(=O)([O-])OP(=O)([O-])OP(=O)([O-])[O-])[C@@H](O)[C@H]1O
- H2O (WATER; mnx:WATER), H2O, charge 0, SMILES [H]O[H]

The same reaction in each source database:
- BiGG 12HTACRtu (Efflux of 12-hydroxy tacrolimus into intestinal lumen by ABC transporter): ADP C10H12N5O10P2 [cytosol] + H+ [cytosol] + Phosphate [cytosol] + 12-HT or M-VI, 12-hydroxy tacrolimus [extracellular] = ATP C10H12N5O13P3 [cytosol] + H2O H2O [cytosol] + 12-HT or M-VI, 12-hydroxy tacrolimus [cytosol]
